Pathway figure: Regulatory mechanisms involved in lactylation
Paper: Lactate and lactylation in intervertebral disc degeneration. Yadong Liu, et al. Front Mol Biosci. 2025 Nov 18;12(NA). PMC12746508, F3
Possible Homo sapiens genes, matched automatically to the figure's text: KAT2A, KAT8, KAT5, HDAC6, KL, SIRT3, SIRT2, SIRT1, HDAC3, HDAC2, HDAC1, HDAC8, TRIM33

Caption: Regulatory mechanisms involved in lactylation. Glycolysis generates pyruvate, which leads to lactate accumulation in intervertebral disc degeneration (IDD). This lactate pool promotes lysine lactylation (KL-la), a novel post-translational modification mediated by L-lactate. Related isomers, including N-ε-(carboxyethyl)-lysine (Kce) and D-lactate-lysine (KD-la), share similar molecular structures but differ in stereochemistry. Lactylation mechanisms can be categorized into enzymatic and non-enzymatic pathways based on precursor specificity. The enzymatic KL-la cascade, the most studied pathway, operates through a tripartite enzymatic machinery: “Writer” (deposition), “Reader” (recognition), and “Eraser” (removal) proteins. (Figure created at http://www.BioRender.com on 7 October 2025)
